Pathway figure: Mechanism map for linking the microbiota and the metabolites involved in the metabolic pathway of enrichment
Paper: Cecal Microbial Diversity and Metabolome Reveal a Reduction in Growth Due to Oxidative Stress Caused by a Low-Energy Diet in Donkeys. Li Li, et al. Antioxidants (Basel). 2024 Nov;13(11). PMC11591121, F9
Automatic matches of the figure's words to Homo sapiens gene names (unchecked): NUCB2, GPX1, GPX2, GPX3, GPX4, GPX5, GPX6, GPX7, GPX8, CAT, CRAT, GLYAT, IL1A, IL1B, IL6, ATP8A2

Caption: A mechanism map for linking the microbiota and the metabolites involved in the metabolic pathway of enrichment. Abbreviations: BW = body weight; NEFAs = non-esterified fatty acids; ROS = reactive oxygen species; G = glucose; CAT = catalase; GPx = glutathione peroxidase; IL-1β = interleukin-1β; IL-6 = interleukin-6; TNF-α = tumor necrosis factor-alpha; 5-HT = 5-hydroxytryptamine; f5-HK = formyl-5-hydroxykynurenine; Butyryl-CoA = butyryl coenzyme A; Acetyl-CoA = acetyl coenzyme A; Trp = tryptophan; Val = valine; Leu = leucine; Ile = isoleucine; Phe = phenylalanine; Tyr = tyrosine; TCA cycle = tricarboxylic acid cycle. “+” indicates a positive correlation between microorganisms and metabolites or other substances, and “−” indicates a negative correlation. The blue boxes represent enriched differential metabolic pathways in E2 (high dietary energy) vs. E1 (low dietary energy). “ ” represents a positive increase, “ ” represents a negative increase, and “ ” represents a negative decrease
